Automatic matches of the figure's words to Homo sapiens gene names (unchecked): FCF1

Caption: Integrated production of fuels, chemicals, and materials from biomass-derived lignin via natural aromatic catabolic pathways and chemical catalysis. Biomass fractionation can yield streams enriched in lignin and polysaccharides, which can be converted along parallel processes. The challenges associated with lignin’s heterogeneity are overcome in a “biological funneling” process through upper pathways that produce central intermediates (e.g., protocatechuic acid). Dioxygenases cleave the aromatic rings of these intermediates, which are metabolized through the β-ketoadipate (β-KA) pathway to acetyl-CoA. As shown, residual glucose and acetate present will also be metabolized to acetyl-CoA, the primary entry point to mcl-PHA production via fatty acid synthesis. We demonstrate mcl-PHA production, which are biodegradable polymers. mcl-PHAs are converted to alkenoic acids, and further depolymerized and deoxygenated (“depoly-deoxy”) into hydrocarbons, thus demonstrating the production of fuels, chemicals, and materials from lignin and other biomass-derived substrates.
Paper: Lignin valorization through integrated biological funneling and chemical catalysis. Jeffrey G. Linger, et al. Proc Natl Acad Sci U S A. 2014 Aug 19;111(33):12013-12018. PMC4143016, Fig. 1
Pathway figure: Integrated production of fuels, chemicals, and materials from biomass-derived lignin via natural aromatic catabolic pathways and chemical catalysis
